MNXR177250: RXN-8492.c

Reaction: beta-D-glucose (MNXM1364060) + 4-coumaroylamaranthin (MNXM1368621) = Amaranthin (MNXM1371746) + 1-O-[(E)-4-coumaroyl]-beta-D-glucose (MNXM8980)
Mass and charge balanced.
EC numbers: 2.3.1.-

The same reaction in each source database:
- ModelSEED rxn24960 (RXN-8492.c): Amaranthin + 1-O-coumaroyl-beta-D-glucose = beta-D-Glucose + 4-coumaroylamaranthin
